Text mining of the figure suggests these Homo sapiens genes: SMAD3, SMAD4, SMAD2, SHH, HIF1A, PTCH1, SMO, NOTCH1
Text mining of the figure suggests these Mus musculus genes: Tgfbr2, Smad3, Smad4, Smad2, Shh, Hif1a, Ptch1, Smo, Notch1

Caption: Signaling pathways involved in SSc pathogenesis that may also play a role in EndoMT. The diagram shows the TGF-β, ET-1, NOTCH, and Wnt pathways, as well as, other putative pathways such as cellular stress and hypoxia that may participate in the EndoMT process and may be involved in SSc pathogenesis. One central pathway is initiated following TGF-β-binding and subsequent activation of the ALK-1-mediated Smad-independent TGF-β pathway. Activation of this pathway causes phosphorylation of GSK-3β mediated by PKC-δ and the c-Abl non-receptor kinase. Phosphorylation of GSK-3β at serine 9 (ser9) causes its inhibition which then allows Snail-1 to enter the nucleus. Nuclear accumulation of Snail-1 results in marked stimulation of Snail-1 expression which then leads to acquisition of the myofibroblast phenotype with stimulation of α-SMA expression. The inhibition of GSK-3β ser9 phosphorylation by specific inhibition of PKC-δ or c-Abl activity allows GSK-3β to phosphorylate Snail-1 targeting it for proteosomal degradation and thus, effectively abolishes the acquisition of the myofibroblastic phenotype and the fibrotic response. ET-1 effects appear to be mediated by a synergistic stimulation of TGF-β-induced EndoMT involving the canonical Smad pathways although the possibility of a direct stimulation of EndoMT by ET-1 has also been suggested. Other pathways such as those involving Wnt, NOTCH, and hypoxia may also participate. The molecular events involved have not been fully elucidated although it is likely that EndoMT stimulation is mediated by Snail-1 activation. Modified from Ref. .
Paper: Endothelial to mesenchymal transition (EndoMT) in the pathogenesis of Systemic Sclerosis-associated pulmonary fibrosis and pulmonary arterial hypertension. Myth or reality?. Sergio A. Jimenez, et al. Matrix Biol. ;51:26-36. PMC4842122, F1
Pathway figure: Signaling pathways involved in SSc pathogenesis that may also play a role in EndoMT
